Pathway figure: Inflammatory caspases (caspase-1 and caspase-4/5/11) are activated through canonical or non-canonical inflammasomes, triggered by microorganism infection
Paper: Inflammatory caspase-related pyroptosis: mechanism, regulation and therapeutic potential for inflammatory bowel disease. Yuan-Yuan Yuan, et al. Gastroenterol Rep (Oxf). 2018 Aug;6(3):167-176. PMC6101557, F1
Possible Homo sapiens genes, matched automatically to the figure's text: AIM2, IL1B, IL18, AR

Caption: Inflammatory caspases (caspase-1 and caspase-4/5/11) are activated through canonical or non-canonical inflammasomes, triggered by microorganism infection. In the non-canonical pathway, procaspase-4/5/11 directly binds to lipopolysaccharide (LPS), resulting in their activation. In the canonical pathway, inflammasome-initiating sensors (NLRP1, NLRP3, NLRC4, AIM2 or pyrin) recognize pathogens and danger signals, and form multimerization of inflammasomes binding with caspase-1. Upon activation, inflammatory caspases cleave gasdermin-D to produce gasdermin-D N-terminal (NT) fragments. Gasdermin-D NT as a pore-forming protein contributes to pyroptosis pore-forming in the infected cell. This then releases cytokines and debris of pyroptotic macrophages, which had previously trapped intracellular bacteria to further promote uptake into neutrophils by efferocytosis (secondary phagocytes).
